MNXR190321: diapolycopene oxygenase

Reaction: 4 AH2 + all-trans-4,4'-diapolycopene + 4 O2 = 4 A + all-trans-4,4'-diapolycopene-4,4'-dial + 6 H2O
Not balanced or not checked.
Compounds:
- AH2 (MNXM1105763; chebi:17499), H4*, charge 0, SMILES [H][*]([H])([H])[H]
- all-trans-4,4'-diapolycopene (MNXM1810; chebi:62449), C30H40, charge 0, SMILES CC(C)=C/C=C/C(C)=C/C=C/C(C)=C/C=C/C=C(C)/C=C/C=C(C)/C=C/C=C(C)C
- O2 (MNXM735438; chebi:15379), O2, charge 0, SMILES O=O
- A (MNXM35; chebi:13193), H4*, charge 0, SMILES [H][*]([H])([H])[H]
- all-trans-4,4'-diapolycopene-4,4'-dial (MNXM4352; chebi:62450), C30H36O2, charge 0, SMILES C/C(C=O)=C\C=C\C(C)=C\C=C\C(C)=C\C=C\C=C(C)\C=C\C=C(C)\C=C\C=C(/C)C=O
- H2O (WATER; mnx:WATER), H2O, charge 0, SMILES [H]O[H]
EC numbers: 1.14.99.44 (diapolycopene oxygenase)

The same reaction in each source database:
- Rhea 31019: all-trans-4,4'-diapolycopene + 4 AH2 + 4 O2 = all-trans-4,4'-diapolycopene-4,4'-dial + 4 A + 6 H2O
